AMP biosynthesis via de novo pathway in Pseudomonas fluorescens (strain Pf0-1)

Class: Purine metabolism

Sub-pathway: AMP from IMP
Step 1 of 2: Adenylosuccinate synthetase, gene purA (Pfl01_0528), UniProt Q3KIY4, EC 6.3.4.4
  IMP + L-aspartate + GTP = N(6)-(1,2-dicarboxyethyl)-AMP + GDP + phosphate + 2 H(+) [RHEA:15753]
  Cofactors: Mg(2+)
  Location: Cytoplasm
  Function: Plays an important role in the de novo pathway of purine nucleotide biosynthesis. Catalyzes the first committed step in the biosynthesis of AMP from IMP.
  Evidence for the pathway: by sequence model
